WILSON_NMF_CLUSTER_5
Arabidopsis thaliana, PlantGSEA

Suppressed by pathogen. Clusters defined by non-negative matrix factorization by Wilson et al (to be published)

Collection: other

Genes (401):
PIFI, AT4G00780, TDT, PCR2, CHX20, NRAMP1, AT1G04350, PME61, PSK5, AT1G72900, UNE10, AT3G13062, PIL6, ANK, AT1G10340, MRU1, AT5G10695, CYSA, AT1G19020, MUM2, HCF173, KNAT4, GLDP1, psbA, AT3G61210,
DMR6, FTSH8, AT4G37560, SAUR36, AT1G01640, KT2/3, AT5G13720, LEA3, AT4G14020, GSTL3, STR18, LHT1, WRKY53, PCC1, AT3G11930, AT1G10140, SAG13, COR47, CAX3, NCED4, AT2G45220, LHY, NdhT, AT3G20340, RLP19,
AT2G33830, AT3G01060, SPS1, UMAMIT17, AT1G69450, AT3G06070, AT1G51805, CRK6, ACD32.1, PSBQ-2, AT2G44130, CP12-2, AT5G35970, CYP71B3, AT5G10770, CA2, KCS6, CGLD27, AT4G32340, AT5G67340, SDR3, AT2G32160, RK1, ARCK1, PEX11D,
AT2G41090, AT1G29460, LUP1, AT1G22630, AT2G46690, AT2G41120, PR4, AT1G57590, PRK, FRO6, AT1G71480, AT2G15020, RING1, AT5G58570, AT1G63880, OPT1, DCF, AT1G79510, HPR, AT5G39670, AT5G18130, FMO GS-OX4, AT1G34040, SWEET11, FLA13,
GASA6, AT2G15960, LURP1, SAG21, AT1G35710, NAC036, AT5G24210, HWI1, TAP38, CYP71B4, AT1G29500, CML41, CRK18, STN7, AT3G54040, AT4G19420, SCPL13, PUT1, AHL1, AT2G04039, COL1, HIPP25, PWD, FBA5, TBL10,
AT3G60420, AT3G25930, EXLA1, NRT1.5, SIGE, CIPK25, ACD1-LIKE, AT3G21670, RD22, PMEPCRF, AT2G17710, ABCF5, AT1G03400, FDH, PEX11B, PnsL2, AT1G51400, AT2G42750, NAP, AT3G51330, AT1G23040, BGLU33, LECRKA4.1, AT2G25510, ZFP6,
LHCB4.3, AT1G52190, AT2G37540, AT5G52760, PTAC16, VSR6, TIR, GLN1;4, AT4G28085, C/VIF1, PSK4, COR413IM1, FIB, TGA1, AILP1, PnsB1, AT3G20300, AT2G41380, AT1G76960, AT5G43450, PnsB4, FTSH1, AT3G12320, BXL1, AT5G18470,
AT1G02475, AT4G17840, AT5G43440, EXPA8, PAD3, AT4G37530, AT3G44630, RD19, AT1G49470, HR4, AT1G64360, LTP4, AT5G25840, AT3G14280, AT5G58120, CYP89A9, AT1G77330, SVL2, AT4G10500, AT1G80180, CYP71B24, AT2G27290, AT1G69730, GGT1, JAC1,
XTH30, NIT4, AT1G66920, SQP1, GSTF3, PKS2, RMA2, SNRK2-8, MT3, AT4G12280, AT3G54500, MES8, AT1G64370, AT4G24700, AT2G46220, AT3G21710, WAK1, AT5G03880, LHCB4.2, SUC2, CYP71B23, AT1G51090, AT3G04210, AT4G34600, RPP4,
RLM3, CA1, PSAD-2, DIR6, AT1G66690, NAC3, ATSPS4F, SNG1, AT1G29720, WRR4, AT5G44580, BBX14, AT2G04795, AT1G05340, DUR3, AT5G48560, RVE1, AT1G22690, GAD, SEP2, AT1G29700, ENODL1, AT2G38640, AT4G33666, CYP71B19,
AT5G10760, AT1G68600, AT2G36970, XTH24, AT2G37750, TBL38, BGAL4, ERF73, GSTU10, PMDH2, AT4G09760, NdhS, SAUR63, AT1G52870, CCA1, RAB18, AT1G67865, CRY1, SEH, PP2-A1, YSL1, AT5G04080, VTE5, AT1G13990, AGT,
AT2G41870, AT2G44500, SULTR3;1, PGLP1, AT4G33150, BAM6, GLR2.7, ABCB4, AT1G32520, BGL2, ndhK, AT5G57040, AT5G05960, AT1G78020, NHL1, AT5G40450, FRA8, GAMMA-VPE, GER2, AT1G52590, CYP81D8, AT1G29430, LTI30, NdhL, AT2G44210,
ABCG22, AT2G23840, DEG1, AT1G53560, AT4G05590, AIRP2, CYP89A2, BBX16, ACD6, AT3G28540, AT5G13770, ADT5, AT1G62250, GOX2, AT1G67870, COL2, ECS1, AT5G23240, AT3G62550, HIS1-3, BCAT-2, PER64, AT1G65490, AT1G64500, MYB59,
AT4G39675, AT1G75460, PPDK, AT1G07700, AT4G38690, AT3G28270, CRK7, KAT1, AT3G48080, PSY, NRT1.9, AT1G23130, NAC003, TIP2;2, AAP2, ABA1, UMAMIT47, cPT4, ndhJ, AT2G42690, AT2G37130, AT1G30260, AT5G64120, GLU1, AT5G38980,
AT3G19800, AT1G76590, SHM1, SWEET12, 4CL5, AT2G24550, CHI, AT1G13340, AT3G19550, AT1G67860, GolS2, J20, RGF9, BLH1, AT1G17990, AT2G32880, SLP1, SPD1, GSTU18, NDA1, AT1G20070, AT5G27280, MIF1, CYP72A8, LTP3,
AT5G38710, HB-12, AT3G47250, ChlAKR, NAM, RP1, APS4, PR5, AT2G39850, AT1G62630, HIR2, AT3G15780, AT5G11840, MES18, CT-BMY, AT5G57345, NIP6;1, DND1, RCA, AST91, HCEF1, TRX5, WRKY25, AT4G38540, CHUP1,
VSR7
